A drug group

[Class]
- Neuropsychiatric agent
- DG01483  5-HT1A-receptor agonist
- Analgesic
- DG01484  5-HT1B-receptor agonist
- DG01485  5-HT1D-receptor agonist
- DG01518  5-HT1B/1D-receptor agonist
- Gastrointestinal agent
- DG01763  Propulsive
- DG01762  Antiemetic
- DG01783  Benzamide type antiemetic

This drug group is Cinitapride.
KEGG drug group DG01520

[Members]
- D07700  Cinitapride (INN)
- D07701  Cinitapride tartrate

[Comment]
- ATC code: A03FA08
